Protein: YWHAH (tyrosine 3-monooxygenase/tryptophan 5-monooxygenase activation protein eta)
Organism: Homo sapiens
Source: PhosphoSitePlus regulatory sites
Protein type: Adaptor/scaffold; Nuclear receptor co-regulator
UniProt: Q04917

Modified sites with a known effect (1):
- S25 phosphorylation: ERYDDMAsAMKAVTE | domain 14-3-3 | function: molecular association, regulation | process: carcinogenesis, induced; cell motility, induced; cytoskeletal reorganization; transcription, inhibited; signaling pathway regulation | protein binding: Snail2 (induced) | note: after binding Snali2, induces Snail2 binding to CDH1 promoter, thus inducing cancer invasion through the KHK-A-YWHAH-SLUG-CDH1 pathway | PMID 33116123
